calcium(2+)
Type: small molecule
Organism: Homo sapiens
Identifier: CHEBI:29108

Curated causal relations that act on it:
1,2-diacyl-sn-glycerol (small molecule) up-regulates calcium(2+) (small molecule) (indirect).
  Evidence (PMID 18593525; Homo sapiens): Dag and ip3 initiate further signal transduction pathways through activation of protein kinase c (pkc) and intracellular calcium release.

Amyloid_fibril_formation (phenotype) up-regulates calcium(2+) (small molecule) (indirect).
  Evidence (PMID 15621017; Homo sapiens): It has been reported that Aβ can result in an increase in intracellular Ca2+, which in turn can activates CaMK.

IGF1R (Insulin-like growth factor 1 receptor) up-regulates calcium(2+) (small molecule) (indirect).
  Evidence (PMID 15829723; Homo sapiens): Mechanical loading increases IGF-I release, and IGF-I can stimulate Ca2+ influx and thereby activate calcineurin

ITPR1 (Inositol 1,4,5-trisphosphate-gated calcium channel ITPR1) up-regulates the quantity of calcium(2+) (small molecule) by chemical modification.
  Evidence (PMID 24646566; Homo sapiens): The key event in activation of fluid secretion is an increase in intracellular [ca2+] ([ca2+]i) triggered by ip3-induced release of ca2+ from er via the ip3r. ip3rs determine the site of initiation and the pattern of [ca2+]i signal in the cell.

AMPA (protein family: GRIA1, GRIA2, GRIA3, GRIA4) up-regulates the quantity of calcium(2+) (small molecule) by relocalization.
  Evidence (PMID 29953871; Homo sapiens): Ca2+ is arguably the most important second messenger in the brain because of its pivotal roles in presynaptic neurotransmitter release, postsynaptic responses, and plasticity induction. iGluRs and mGluRs can generate intracellular Ca2+ signals, albeit by different mechanisms, whose crosstalk has not been thoroughly explored (Figure 2C). iGluRs allow the influx of extracellular Ca2+ upon pore opening. This is widely acknowledged for NMDARs, which have a high Ca2+ conductance, but Ca2+ flux through AMPARs and KARs can still be substantial.

ATP2A2 (Sarcoplasmic/endoplasmic reticulum calcium ATPase 2) up-regulates the quantity of calcium(2+) (small molecule) by relocalization.
  Evidence (PMID 16402920; Homo sapiens): In the present study, we have analysed the expression and functional characteristics of SERCA2c relative to SERCA2a and SERCA2b isoforms upon their stable heterologous expression in HEK-293 cells (human embryonic kidney 293 cells). All SERCA2 proteins induced an increased Ca2+ content in the ER of intact transfected cells.

CACNA1A (Voltage-dependent P/Q-type calcium channel subunit alpha-1A) up-regulates the quantity of calcium(2+) (small molecule) by relocalization.
  Evidence (PMID 30849329; Homo sapiens): Voltage-gated calcium channels mediate the influx of calcium in response to membrane depolarization in excitable cells. In presynaptic nerve terminals, this calcium influx triggers transmitter release for synaptic transmission. Several neurological and cardiac disorders are caused by pathogenic variants in genes encoding α1-subunits of voltage-gated calcium channels, including CACNA1A (MIM: 601011) (familial hemiplegic migraine [MIM: 141500], episodic ataxia [MIM: 108500], and epilepsy [MIM: 617106]),3, 4, 5 CACNA1C (MIM: 114205) (Timothy syndrome [MIM: 601005]),6, 7 CACNA1D (MIM: 114206) (primary aldosteronism, neurodevelopmental disorders [MIM: 615474]),8, 9 and CACNA1G (MIM: 604065) (spinocerebellar ataxia [MIM: 616795]).
  Evidence (PMID 20655485; Homo sapiens): The main G b/g-dependent effectors of presynaptic GABAB receptors are P/Q-and N-type voltage-dependent Ca2+ channels. GABAB receptors inhibit these Ca2+ channels at excitatory and inhibitory terminals, thereby restricting neurotransmitter release.

CACNA1B (Voltage-dependent N-type calcium channel subunit alpha-1B) up-regulates the quantity of calcium(2+) (small molecule) by relocalization.
  Evidence (PMID 20655485; Homo sapiens): The main G b/g-dependent effectors of presynaptic GABAB receptors are P/Q-and N-type voltage-dependent Ca2+ channels. GABAB receptors inhibit these Ca2+ channels at excitatory and inhibitory terminals, thereby restricting neurotransmitter release.

CACNA1C (Voltage-dependent L-type calcium channel subunit alpha-1C) up-regulates the quantity of calcium(2+) (small molecule) by relocalization.
  Evidence (PMID 30849329; Homo sapiens): Voltage-gated calcium channels mediate the influx of calcium in response to membrane depolarization in excitable cells. In presynaptic nerve terminals, this calcium influx triggers transmitter release for synaptic transmission. Several neurological and cardiac disorders are caused by pathogenic variants in genes encoding α1-subunits of voltage-gated calcium channels, including CACNA1A (MIM: 601011) (familial hemiplegic migraine [MIM: 141500], episodic ataxia [MIM: 108500], and epilepsy [MIM: 617106]),3, 4, 5 CACNA1C (MIM: 114205) (Timothy syndrome [MIM: 601005]),6, 7 CACNA1D (MIM: 114206) (primary aldosteronism, neurodevelopmental disorders [MIM: 615474]),8, 9 and CACNA1G (MIM: 604065) (spinocerebellar ataxia [MIM: 616795]).

CACNA1D (Voltage-dependent L-type calcium channel subunit alpha-1D) up-regulates the quantity of calcium(2+) (small molecule) by relocalization.
  Evidence (PMID 28642685; Homo sapiens): Rab interacting molecules (RIMs) are multi-domain proteins that positively regulate the number of Ca2+ channels at the presynaptic active zone (AZ). Several molecular mechanisms have been demonstrated for RIM-binding to components of the presynaptic Ca2+ channel complex, the key signaling element at the AZ. Here, we report an interaction of the C2B domain of RIM2α and RIM3γ with the C-terminus of the pore-forming α–subunit of CaV1.3 channels (CaV1.3α1), which mediate stimulus-secretion coupling at the ribbon synapses of cochlear inner hair cells (IHCs).
  Evidence (PMID 30849329; Homo sapiens): Voltage-gated calcium channels mediate the influx of calcium in response to membrane depolarization in excitable cells. In presynaptic nerve terminals, this calcium influx triggers transmitter release for synaptic transmission. Several neurological and cardiac disorders are caused by pathogenic variants in genes encoding α1-subunits of voltage-gated calcium channels, including CACNA1A (MIM: 601011) (familial hemiplegic migraine [MIM: 141500], episodic ataxia [MIM: 108500], and epilepsy [MIM: 617106]),3, 4, 5 CACNA1C (MIM: 114205) (Timothy syndrome [MIM: 601005]),6, 7 CACNA1D (MIM: 114206) (primary aldosteronism, neurodevelopmental disorders [MIM: 615474]),8, 9 and CACNA1G (MIM: 604065) (spinocerebellar ataxia [MIM: 616795]).

CACNA1E (Voltage-dependent R-type calcium channel subunit alpha-1E) up-regulates the quantity of calcium(2+) (small molecule) by relocalization.
  Evidence (PMID 30849329; Homo sapiens): CACNA1E is highly expressed in the central nervous system and encodes the α1-subunit of the voltage-gated CaV2.3 channel, which conducts high voltage-activated R-type calcium currents that initiate synaptic transmission.

CACNA1G (Voltage-dependent T-type calcium channel subunit alpha-1G) up-regulates the quantity of calcium(2+) (small molecule) by relocalization.
  Evidence (PMID 33393208; Mus musculus): Adult hippocampal neurogenesis plays an important role in neuronal plasticity and maintenance in mammals. Low-threshold voltage-gated T-type calcium channels produce calcium spikes that increase fast action potentials in newborn cells in the hippocampal dentate gyrus (DG)
  Evidence (PMID 30849329; Homo sapiens): Voltage-gated calcium channels mediate the influx of calcium in response to membrane depolarization in excitable cells. In presynaptic nerve terminals, this calcium influx triggers transmitter release for synaptic transmission. Several neurological and cardiac disorders are caused by pathogenic variants in genes encoding α1-subunits of voltage-gated calcium channels, including CACNA1A (MIM: 601011) (familial hemiplegic migraine [MIM: 141500], episodic ataxia [MIM: 108500], and epilepsy [MIM: 617106]),3, 4, 5 CACNA1C (MIM: 114205) (Timothy syndrome [MIM: 601005]),6, 7 CACNA1D (MIM: 114206) (primary aldosteronism, neurodevelopmental disorders [MIM: 615474]),8, 9 and CACNA1G (MIM: 604065) (spinocerebellar ataxia [MIM: 616795]).

CACNA1H (Voltage-dependent T-type calcium channel subunit alpha-1H) up-regulates the quantity of calcium(2+) (small molecule) by relocalization.
  Evidence (PMID 30736831; Homo sapiens, brain): Certain types of sensory neurons express Cav3.2 calcium channels [12, 13] These channels belong to the family of low-voltage gated T-type calcium channels

CACNA2D3 (Voltage-dependent calcium channel subunit alpha-2/delta-3) up-regulates the quantity of calcium(2+) (small molecule) by relocalization.
  Evidence (PMID 27583705; Homo sapiens): Our findings showed that increased intracellular calcium (Ca2+ ) mediated by overexpression of CACNA2D3 induced mitochondrial-mediated apoptosis, upregulation of NLK (through the Wnt/Ca2+ pathway) and inhibition of the epithelial-to-mesenchymal transition.

CatSpermasome complex (complex: CATSPERD, TMEM249, CATSPER2, CATSPERE, CATSPERZ, CATSPER1, CATSPER3, CATSPERB, CATSPERG, EFCAB9, CATSPER4, TMEM262) up-regulates the quantity of calcium(2+) (small molecule) by relocalization.
  Evidence (PMID 25457194; Homo sapiens): Cation channel of sperm (CatSper) is a sperm-specific, weakly voltage-dependent, Ca2+ selective, pH-sensitive ion channel that controls the entry of positively charged calcium ions into sperm cells, which is essential for sperm hyperactivation and male fertility

GRIA1 (Glutamate receptor 1) up-regulates the quantity of calcium(2+) (small molecule) by relocalization.
  Evidence (PMID 29953871; Homo sapiens): Ca2+ is arguably the most important second messenger in the brain because of its pivotal roles in presynaptic neurotransmitter release, postsynaptic responses, and plasticity induction. iGluRs and mGluRs can generate intracellular Ca2+ signals, albeit by different mechanisms, whose crosstalk has not been thoroughly explored (Figure 2C). iGluRs allow the influx of extracellular Ca2+ upon pore opening. This is widely acknowledged for NMDARs, which have a high Ca2+ conductance, but Ca2+ flux through AMPARs and KARs can still be substantial.

GRIA2 (Glutamate receptor 2) up-regulates the quantity of calcium(2+) (small molecule) by relocalization.
  Evidence (PMID 29953871; Homo sapiens): Ca2+ is arguably the most important second messenger in the brain because of its pivotal roles in presynaptic neurotransmitter release, postsynaptic responses, and plasticity induction. iGluRs and mGluRs can generate intracellular Ca2+ signals, albeit by different mechanisms, whose crosstalk has not been thoroughly explored (Figure 2C). iGluRs allow the influx of extracellular Ca2+ upon pore opening. This is widely acknowledged for NMDARs, which have a high Ca2+ conductance, but Ca2+ flux through AMPARs and KARs can still be substantial.

GRIA3 (Glutamate receptor 3) up-regulates the quantity of calcium(2+) (small molecule) by relocalization.
  Evidence (PMID 29953871; Homo sapiens): Ca2+ is arguably the most important second messenger in the brain because of its pivotal roles in presynaptic neurotransmitter release, postsynaptic responses, and plasticity induction. iGluRs and mGluRs can generate intracellular Ca2+ signals, albeit by different mechanisms, whose crosstalk has not been thoroughly explored (Figure 2C). iGluRs allow the influx of extracellular Ca2+ upon pore opening. This is widely acknowledged for NMDARs, which have a high Ca2+ conductance, but Ca2+ flux through AMPARs and KARs can still be substantial.

GRIA4 (Glutamate receptor 4) up-regulates the quantity of calcium(2+) (small molecule) by relocalization.
  Evidence (PMID 29953871; Homo sapiens): Ca2+ is arguably the most important second messenger in the brain because of its pivotal roles in presynaptic neurotransmitter release, postsynaptic responses, and plasticity induction. iGluRs and mGluRs can generate intracellular Ca2+ signals, albeit by different mechanisms, whose crosstalk has not been thoroughly explored (Figure 2C). iGluRs allow the influx of extracellular Ca2+ upon pore opening. This is widely acknowledged for NMDARs, which have a high Ca2+ conductance, but Ca2+ flux through AMPARs and KARs can still be substantial.

GRID1 (Glutamate receptor ionotropic, delta-1) up-regulates the quantity of calcium(2+) (small molecule) by relocalization.
  Evidence (PMID 29953871; Homo sapiens): Ca2+ is arguably the most important second messenger in the brain because of its pivotal roles in presynaptic neurotransmitter release, postsynaptic responses, and plasticity induction. iGluRs and mGluRs can generate intracellular Ca2+ signals, albeit by different mechanisms, whose crosstalk has not been thoroughly explored (Figure 2C). iGluRs allow the influx of extracellular Ca2+ upon pore opening. This is widely acknowledged for NMDARs, which have a high Ca2+ conductance, but Ca2+ flux through AMPARs and KARs can still be substantial.

GRID2 (Glutamate receptor ionotropic, delta-2) up-regulates the quantity of calcium(2+) (small molecule) by relocalization.
  Evidence (PMID 29953871; Homo sapiens): Ca2+ is arguably the most important second messenger in the brain because of its pivotal roles in presynaptic neurotransmitter release, postsynaptic responses, and plasticity induction. iGluRs and mGluRs can generate intracellular Ca2+ signals, albeit by different mechanisms, whose crosstalk has not been thoroughly explored (Figure 2C). iGluRs allow the influx of extracellular Ca2+ upon pore opening. This is widely acknowledged for NMDARs, which have a high Ca2+ conductance, but Ca2+ flux through AMPARs and KARs can still be substantial.

GRIK1 (Glutamate receptor ionotropic, kainate 1) up-regulates the quantity of calcium(2+) (small molecule) by relocalization.
  Evidence (PMID 29953871; Homo sapiens): Ca2+ is arguably the most important second messenger in the brain because of its pivotal roles in presynaptic neurotransmitter release, postsynaptic responses, and plasticity induction. iGluRs and mGluRs can generate intracellular Ca2+ signals, albeit by different mechanisms, whose crosstalk has not been thoroughly explored (Figure 2C). iGluRs allow the influx of extracellular Ca2+ upon pore opening. This is widely acknowledged for NMDARs, which have a high Ca2+ conductance, but Ca2+ flux through AMPARs and KARs can still be substantial.

GRIK2 (Glutamate receptor ionotropic, kainate 2) up-regulates the quantity of calcium(2+) (small molecule) by relocalization.
  Evidence (PMID 29953871; Homo sapiens): Ca2+ is arguably the most important second messenger in the brain because of its pivotal roles in presynaptic neurotransmitter release, postsynaptic responses, and plasticity induction. iGluRs and mGluRs can generate intracellular Ca2+ signals, albeit by different mechanisms, whose crosstalk has not been thoroughly explored (Figure 2C). iGluRs allow the influx of extracellular Ca2+ upon pore opening. This is widely acknowledged for NMDARs, which have a high Ca2+ conductance, but Ca2+ flux through AMPARs and KARs can still be substantial.

GRIK3 (Glutamate receptor ionotropic, kainate 3) up-regulates the quantity of calcium(2+) (small molecule) by relocalization.
  Evidence (PMID 29953871; Homo sapiens): Ca2+ is arguably the most important second messenger in the brain because of its pivotal roles in presynaptic neurotransmitter release, postsynaptic responses, and plasticity induction. iGluRs and mGluRs can generate intracellular Ca2+ signals, albeit by different mechanisms, whose crosstalk has not been thoroughly explored (Figure 2C). iGluRs allow the influx of extracellular Ca2+ upon pore opening. This is widely acknowledged for NMDARs, which have a high Ca2+ conductance, but Ca2+ flux through AMPARs and KARs can still be substantial.

GRIK4 (Glutamate receptor ionotropic, kainate 4) up-regulates the quantity of calcium(2+) (small molecule) by relocalization.
  Evidence (PMID 29953871; Homo sapiens): Ca2+ is arguably the most important second messenger in the brain because of its pivotal roles in presynaptic neurotransmitter release, postsynaptic responses, and plasticity induction. iGluRs and mGluRs can generate intracellular Ca2+ signals, albeit by different mechanisms, whose crosstalk has not been thoroughly explored (Figure 2C). iGluRs allow the influx of extracellular Ca2+ upon pore opening. This is widely acknowledged for NMDARs, which have a high Ca2+ conductance, but Ca2+ flux through AMPARs and KARs can still be substantial.

GRIK5 (Glutamate receptor ionotropic, kainate 5) up-regulates the quantity of calcium(2+) (small molecule) by relocalization.
  Evidence (PMID 29953871; Homo sapiens): Ca2+ is arguably the most important second messenger in the brain because of its pivotal roles in presynaptic neurotransmitter release, postsynaptic responses, and plasticity induction. iGluRs and mGluRs can generate intracellular Ca2+ signals, albeit by different mechanisms, whose crosstalk has not been thoroughly explored (Figure 2C). iGluRs allow the influx of extracellular Ca2+ upon pore opening. This is widely acknowledged for NMDARs, which have a high Ca2+ conductance, but Ca2+ flux through AMPARs and KARs can still be substantial.

GRIN2A (Glutamate receptor ionotropic, NMDA 2A) up-regulates the quantity of calcium(2+) (small molecule) by relocalization.
  Evidence (PMID 20950656; Homo sapiens): In addition, neurons also possess unique systems for local Ca2+ signaling at synapses including; presynaptic voltage-gated Ca2+ channels coupled to the synaptic vesicle membrane fusion machinery [39]; postsynaptic excitatory glutamate receptor channels which flux either Na+ (AMPA receptors) or Ca2+ (NMDA receptors) [40] and [41]; and Ca2+-binding proteins

GRM1 (Metabotropic glutamate receptor 1) up-regulates the quantity of calcium(2+) (small molecule) by relocalization.
  Evidence (PMID 29953871; Homo sapiens): Ca2+ is arguably the most important second messenger in the brain because of its pivotal roles in presynaptic neurotransmitter release, postsynaptic responses, and plasticity induction. iGluRs and mGluRs can generate intracellular Ca2+ signals, albeit by different mechanisms, whose crosstalk has not been thoroughly explored (Figure 2C). iGluRs allow the influx of extracellular Ca2+ upon pore opening.

GRM2 (Metabotropic glutamate receptor 2) up-regulates the quantity of calcium(2+) (small molecule) by relocalization.
  Evidence (PMID 29953871; Homo sapiens): Ca2+ is arguably the most important second messenger in the brain because of its pivotal roles in presynaptic neurotransmitter release, postsynaptic responses, and plasticity induction. iGluRs and mGluRs can generate intracellular Ca2+ signals, albeit by different mechanisms, whose crosstalk has not been thoroughly explored (Figure 2C). iGluRs allow the influx of extracellular Ca2+ upon pore opening.

GRM3 (Metabotropic glutamate receptor 3) up-regulates the quantity of calcium(2+) (small molecule) by relocalization.
  Evidence (PMID 29953871; Homo sapiens): Ca2+ is arguably the most important second messenger in the brain because of its pivotal roles in presynaptic neurotransmitter release, postsynaptic responses, and plasticity induction. iGluRs and mGluRs can generate intracellular Ca2+ signals, albeit by different mechanisms, whose crosstalk has not been thoroughly explored (Figure 2C). iGluRs allow the influx of extracellular Ca2+ upon pore opening.

GRM4 (Metabotropic glutamate receptor 4) up-regulates the quantity of calcium(2+) (small molecule) by relocalization.
  Evidence (PMID 29953871; Homo sapiens): Ca2+ is arguably the most important second messenger in the brain because of its pivotal roles in presynaptic neurotransmitter release, postsynaptic responses, and plasticity induction. iGluRs and mGluRs can generate intracellular Ca2+ signals, albeit by different mechanisms, whose crosstalk has not been thoroughly explored (Figure 2C). iGluRs allow the influx of extracellular Ca2+ upon pore opening.

GRM5 (Metabotropic glutamate receptor 5) up-regulates the quantity of calcium(2+) (small molecule) by relocalization.
  Evidence (PMID 29953871; Homo sapiens): Ca2+ is arguably the most important second messenger in the brain because of its pivotal roles in presynaptic neurotransmitter release, postsynaptic responses, and plasticity induction. iGluRs and mGluRs can generate intracellular Ca2+ signals, albeit by different mechanisms, whose crosstalk has not been thoroughly explored (Figure 2C). iGluRs allow the influx of extracellular Ca2+ upon pore opening.

GRM6 (Metabotropic glutamate receptor 6) up-regulates the quantity of calcium(2+) (small molecule) by relocalization.
  Evidence (PMID 29953871; Homo sapiens, neuron): Ca2+ is arguably the most important second messenger in the brain because of its pivotal roles in presynaptic neurotransmitter release, postsynaptic responses, and plasticity induction. iGluRs and mGluRs can generate intracellular Ca2+ signals, albeit by different mechanisms, whose crosstalk has not been thoroughly explored (Figure 2C). iGluRs allow the influx of extracellular Ca2+ upon pore opening.

GRM7 (Metabotropic glutamate receptor 7) up-regulates the quantity of calcium(2+) (small molecule) by relocalization.
  Evidence (PMID 29953871; Homo sapiens): Ca2+ is arguably the most important second messenger in the brain because of its pivotal roles in presynaptic neurotransmitter release, postsynaptic responses, and plasticity induction. iGluRs and mGluRs can generate intracellular Ca2+ signals, albeit by different mechanisms, whose crosstalk has not been thoroughly explored (Figure 2C). iGluRs allow the influx of extracellular Ca2+ upon pore opening.

GRM8 (Metabotropic glutamate receptor 8) up-regulates the quantity of calcium(2+) (small molecule) by relocalization.
  Evidence (PMID 29953871; Homo sapiens, neuron): Ca2+ is arguably the most important second messenger in the brain because of its pivotal roles in presynaptic neurotransmitter release, postsynaptic responses, and plasticity induction. iGluRs and mGluRs can generate intracellular Ca2+ signals, albeit by different mechanisms, whose crosstalk has not been thoroughly explored (Figure 2C). iGluRs allow the influx of extracellular Ca2+ upon pore opening.

Hair cells mechanotransduction channel (complex: TMC2, TMC1, PIEZO1, PIEZO2) up-regulates the quantity of calcium(2+) (small molecule) by relocalization.
  Evidence (PMID 23217710; Mus musculus): Despite this progress, it is not known which genes encode subunits of the mechanotransduction channel of hair cells. Ca2+ enters stereocilia upon mechanical stimulation near the lower tip-link insertion site, indicating that transduction channels are present in proximity to PCDH15

KAR (protein family: GRIK1, GRIK2, GRIK3, GRIK4, GRIK5) up-regulates the quantity of calcium(2+) (small molecule) by relocalization.
  Evidence (PMID 29953871; Homo sapiens): Ca2+ is arguably the most important second messenger in the brain because of its pivotal roles in presynaptic neurotransmitter release, postsynaptic responses, and plasticity induction. iGluRs and mGluRs can generate intracellular Ca2+ signals, albeit by different mechanisms, whose crosstalk has not been thoroughly explored (Figure 2C). iGluRs allow the influx of extracellular Ca2+ upon pore opening. This is widely acknowledged for NMDARs, which have a high Ca2+ conductance, but Ca2+ flux through AMPARs and KARs can still be substantial.

KCNN4 (Intermediate conductance calcium-activated potassium channel protein 4) up-regulates the quantity of calcium(2+) (small molecule) by relocalization.
  Evidence (PMID 25274816; Rattus norvegicus, microglia): KCa3.1 activation is expected to maintain a negative membrane potential, which will increase Ca2+ influx through nonvoltage gated Ca2+-release-activated Ca2+ (CRAC) channels that are prevalent in rat microglia

LETM1 (Mitochondrial proton/calcium exchanger protein) up-regulates the quantity of calcium(2+) (small molecule) by relocalization.
  Evidence (PMID 29123128; Mus musculus): LETM1 is a mitochondrial inner membrane protein and several reports suggest that it mediates mitochondrial Ca2+ uptake and extrusion in a gradient-dependent manner

MCOLN1 (Mucolipin-1) up-regulates the quantity of calcium(2+) (small molecule) by relocalization.
  Evidence (PMID 26000950; Homo sapiens): Induction of autophagy and lysosomal biogenesis via TFEB required MCOLN1-mediated calcineurin activation, linking lysosomal calcium signaling to both calcineurin regulation and autophagy induction.

MCU_MICU1_variant (complex: MCU, MICU1, SMDT1) up-regulates the quantity of calcium(2+) (small molecule) by relocalization.
  Evidence (PMID 32315830; Homo sapiens): MCU is a Ca2+-selective channel that mediates mitochondrial Ca2+ influx. The human channel contains tetrameric pore-forming MCU, regulatory subunits MICU1/2, and EMRE that is required both for channel function and MICU1/2-mediated Ca2+ regulation.

MCU_MICU2_variant (complex: MICU2, MCU, MICU1, SMDT1) up-regulates the quantity of calcium(2+) (small molecule) by relocalization.
  Evidence (PMID 32315830; Homo sapiens): MCU is a Ca2+-selective channel that mediates mitochondrial Ca2+ influx. The human channel contains tetrameric pore-forming MCU, regulatory subunits MICU1/2, and EMRE that is required both for channel function and MICU1/2-mediated Ca2+ regulation.

MCU_MICU3_variant (complex: MICU3, MCU, MICU1, SMDT1) up-regulates the quantity of calcium(2+) (small molecule) by relocalization.
  Evidence (PMID 32315830; Homo sapiens): MCU is a Ca2+-selective channel that mediates mitochondrial Ca2+ influx. The human channel contains tetrameric pore-forming MCU, regulatory subunits MICU1/2, and EMRE that is required both for channel function and MICU1/2-mediated Ca2+ regulation.

MCU_MICUB_variant (complex: MICU2, MCU, MICU1, SMDT1, MCUB) up-regulates the quantity of calcium(2+) (small molecule) by relocalization.
  Evidence (PMID 32315830; Homo sapiens): MCU is a Ca2+-selective channel that mediates mitochondrial Ca2+ influx. The human channel contains tetrameric pore-forming MCU, regulatory subunits MICU1/2, and EMRE that is required both for channel function and MICU1/2-mediated Ca2+ regulation.

MGluR (protein family: GRM8, GRM6, GRM5, GRM1, GRM2, GRM7, GRM3, GRM4) up-regulates the quantity of calcium(2+) (small molecule) by relocalization.
  Evidence (PMID 29953871; Homo sapiens): Ca2+ is arguably the most important second messenger in the brain because of its pivotal roles in presynaptic neurotransmitter release, postsynaptic responses, and plasticity induction. iGluRs and mGluRs can generate intracellular Ca2+ signals, albeit by different mechanisms, whose crosstalk has not been thoroughly explored (Figure 2C). iGluRs allow the influx of extracellular Ca2+ upon pore opening.

NMDA (protein family: GRIN2D, GRIN3B, GRIN1, GRIN2A, GRIN2B, GRIN2C, GRIN3A) up-regulates the quantity of calcium(2+) (small molecule) by relocalization.
  Evidence (PMID 29953871; Homo sapiens): Ca2+ is arguably the most important second messenger in the brain because of its pivotal roles in presynaptic neurotransmitter release, postsynaptic responses, and plasticity induction. iGluRs and mGluRs can generate intracellular Ca2+ signals, albeit by different mechanisms, whose crosstalk has not been thoroughly explored (Figure 2C). In contrast, group I mGluRs increase the intracellular Ca2+ concentration via a classical Gq-mediated mechanism that triggers release from intracellular stores through IP3 receptors

NMDA receptor_2A (complex: GRIN1, GRIN2A) up-regulates the quantity of calcium(2+) (small molecule) by relocalization.
  Evidence (PMID 30037851; Homo sapiens): NMDA-type glutamate receptors are ligand-gated ion channels that mediate a Ca2+-permeable component of excitatory neurotransmission in the central nervous system (CNS).

NMDA receptor_2B (complex: GRIN1, GRIN2B) up-regulates the quantity of calcium(2+) (small molecule) by relocalization.
  Evidence (PMID 30037851; Homo sapiens): NMDA-type glutamate receptors are ligand-gated ion channels that mediate a Ca2+-permeable component of excitatory neurotransmission in the central nervous system (CNS).

NMDA receptor_2C (complex: GRIN1, GRIN2C) up-regulates the quantity of calcium(2+) (small molecule) by relocalization.
  Evidence (PMID 30037851; Homo sapiens): NMDA-type glutamate receptors are ligand-gated ion channels that mediate a Ca2+-permeable component of excitatory neurotransmission in the central nervous system (CNS).

NMDA receptor_2D (complex: GRIN2D, GRIN1) up-regulates the quantity of calcium(2+) (small molecule) by relocalization.
  Evidence (PMID 30037851; Homo sapiens): NMDA-type glutamate receptors are ligand-gated ion channels that mediate a Ca2+-permeable component of excitatory neurotransmission in the central nervous system (CNS).

S100G (Protein S100-G) up-regulates the quantity of calcium(2+) (small molecule) by relocalization.
  Evidence (PMID 31731478; Homo sapiens): Intracellular calcium ion content is tightly regulated for the maintenance of cellular functions and cell survival. Calbindin-D9k (CaBP-9k) is responsible for regulating the distribution of cytosolic free-calcium ions.

SEC61 complex (complex: SEC61G, SEC61B, SEC61A1, SEC61A2) up-regulates the quantity of calcium(2+) (small molecule) by relocalization.
  Evidence (PMID 33925740): The Sec61 complex in the ER membrane represents the major entry point for precursor polypeptides into the membrane or lumen of the ER and provides a conduit for Ca2+ ions from the ER lumen to the cytosol.

SLC8B1 (Mitochondrial sodium/calcium exchanger protein) up-regulates the quantity of calcium(2+) (small molecule) by relocalization.
  Evidence (PMID 23056385): This study focuses on NCLX, the recently discovered mitochondrial Na(+)/Ca(2+) exchanger that is linked to Ca(2+) signalling in MIN6 and primary β cells. Suppression either of NCLX expression, using a siRNA construct (siNCLX) or of its activity, by a dominant negative construct (dnNCLX), enhanced mitochondrial Ca(2+) influx and blocked efflux induced by glucose or by cell depolarization.

TRPC6 (Short transient receptor potential channel 6) up-regulates the quantity of calcium(2+) (small molecule) by relocalization.
  Evidence (PMID 12032305; Homo sapiens): Members of the transient receptor potential channel (TRPC) family have been characterized as molecular substrates mediating receptor-activated cation influx

ATP2A1 (Sarcoplasmic/endoplasmic reticulum calcium ATPase 1) down-regulates the quantity of calcium(2+) (small molecule) by relocalization.
  Evidence (PMID 28487373; Oryctolagus cuniculus): SERCA1, the sarco(endo)plasmic reticulum Ca2+-ATPase of skeletal muscle, is essential for muscle relaxation and maintenance of low resting Ca2+ levels in the myoplasm.

ATP2B2 (Plasma membrane calcium-transporting ATPase 2) down-regulates the quantity of calcium(2+) (small molecule) by relocalization.
  Evidence (PMID 30535804; Homo sapiens): ATP2B2 encodes the PMCA2 Ca(2+) pump that plays an important role in maintaining ion homeostasis in hair cells among others by extrusion of Ca(2+) from the stereocilia to the endolymph.

KATP channel (complex: ABCC9, ABCC8, KCNJ11, KCNJ8) down-regulates the quantity of calcium(2+) (small molecule) by relocalization (indirect).
  Evidence (PMID 35065096; Homo sapiens, pancreatic beta cell): Activated PKA and EPAC enhance insulin granular exocytosis by insulin granular priming and phosphorylates sulfonylurea receptor (SUR1) KATP channel subunit and thereby closes KATP-channels in the plasma membrane [13,43,82], leading to membrane depolarization, and opening of the voltage gated Ca2+-channels. This leads to an increased influx of extracellular Ca2+, which triggers fusion of intracellular insulin-containing granules with the plasma membrane and thereby insulin secretion.

SLC24A1 (Sodium/potassium/calcium exchanger 1) down-regulates the quantity of calcium(2+) (small molecule) by relocalization.
  Evidence (PMID 30173760; Homo sapiens): K+-dependent Na+-Ca2+ Exchangers (NCKX) are bi-directional plasma membrane Ca2+ transporters which belong to the Solute Carrier Family 24 A (SLC24 A) of membrane transporters. NCKXs operate via the alternating access model and mediate the extrusion of one Ca2+ ion coupled with one K+ ion in exchange for four Na+ ions (4Na+↔ 1Ca2+ + 1 K+)

SLC24A2 (Sodium/potassium/calcium exchanger 2) down-regulates the quantity of calcium(2+) (small molecule) by relocalization.
  Evidence (PMID 30173760; Homo sapiens): K+-dependent Na+-Ca2+ Exchangers (NCKX) are bi-directional plasma membrane Ca2+ transporters which belong to the Solute Carrier Family 24 A (SLC24 A) of membrane transporters. NCKXs operate via the alternating access model and mediate the extrusion of one Ca2+ ion coupled with one K+ ion in exchange for four Na+ ions (4Na+↔ 1Ca2+ + 1 K+)

SLC24A3 (Sodium/potassium/calcium exchanger 3) down-regulates the quantity of calcium(2+) (small molecule) by relocalization.
  Evidence (PMID 30173760; Homo sapiens): K+-dependent Na+-Ca2+ Exchangers (NCKX) are bi-directional plasma membrane Ca2+ transporters which belong to the Solute Carrier Family 24 A (SLC24 A) of membrane transporters. NCKXs operate via the alternating access model and mediate the extrusion of one Ca2+ ion coupled with one K+ ion in exchange for four Na+ ions (4Na+↔ 1Ca2+ + 1 K+)

SLC24A4 (Sodium/potassium/calcium exchanger 4) down-regulates the quantity of calcium(2+) (small molecule) by relocalization.
  Evidence (PMID 30173760; Homo sapiens): K+-dependent Na+-Ca2+ Exchangers (NCKX) are bi-directional plasma membrane Ca2+ transporters which belong to the Solute Carrier Family 24 A (SLC24 A) of membrane transporters. NCKXs operate via the alternating access model and mediate the extrusion of one Ca2+ ion coupled with one K+ ion in exchange for four Na+ ions (4Na+↔ 1Ca2+ + 1 K+)

SLC24A5 (Sodium/potassium/calcium exchanger 5) down-regulates the quantity of calcium(2+) (small molecule) by relocalization.
  Evidence (PMID 30173760; Homo sapiens): K+-dependent Na+-Ca2+ Exchangers (NCKX) are bi-directional plasma membrane Ca2+ transporters which belong to the Solute Carrier Family 24 A (SLC24 A) of membrane transporters. NCKXs operate via the alternating access model and mediate the extrusion of one Ca2+ ion coupled with one K+ ion in exchange for four Na+ ions (4Na+↔ 1Ca2+ + 1 K+)